Ubiquinone biosynthesis in Cereibacter sphaeroides (strain ATCC 17023 / DSM 158 / JCM 6121 / CCUG 31486 / LMG 2827 / NBRC 12203 / NCIMB 8253 / ATH 2.4.1.) (Rhodobacter sphaeroides)

Class: Cofactor biosynthesis

Member: Ubiquinone/menaquinone biosynthesis C-methyltransferase UbiE, gene ubiE (RHOS4_29510), UniProt Q3IY65, EC 2.1.1.163, 2.1.1.201
  a 2-demethylmenaquinol + S-adenosyl-L-methionine = a menaquinol + S-adenosyl-L-homocysteine + H(+) [RHEA:42640]
  a 2-methoxy-6-(all-trans-polyprenyl)benzene-1,4-diol + S-adenosyl-L-methionine = a 5-methoxy-2-methyl-3-(all-trans-polyprenyl)benzene-1,4-diol + S-adenosyl-L-homocysteine + H(+) [RHEA:28286]
  Function: Methyltransferase required for the conversion of demethylmenaquinol (DMKH2) to menaquinol (MKH2) and the conversion of 2-polyprenyl-6-methoxy-1,4-benzoquinol (DDMQH2) to 2-polyprenyl-3-methyl-6-methoxy-1,4-benzoquinol (DMQH2).
  Evidence for the pathway: by sequence model
Member: Ubiquinone biosynthesis O-methyltransferase, gene ubiG (RHOS4_27910), UniProt Q3IYM5, EC 2.1.1.222, 2.1.1.64
  a 3-demethylubiquinol + S-adenosyl-L-methionine = a ubiquinol + S-adenosyl-L-homocysteine + H(+) [RHEA:44380]
  a 3-(all-trans-polyprenyl)benzene-1,2-diol + S-adenosyl-L-methionine = a 2-methoxy-6-(all-trans-polyprenyl)phenol + S-adenosyl-L-homocysteine + H(+) [RHEA:31411]
  Function: O-methyltransferase that catalyzes the 2 O-methylation steps in the ubiquinone biosynthetic pathway.
  Evidence for the pathway: by sequence model
